MNXR159906: Short O-antigen polysaccharide consisting of 15 repeat units group O:35 to lipopolysaccharide ligase

Reaction: Periplasmic lipopolysaccharide group O:35 with a short O antigen polysaccharide (MNXM1092112) + undecaprenyl diphosphate (MNXM1364680) = Periplasmic O antigen group O:35 polysaccharide with a short chain length (15 repeat units) (MNXM1092320) + Core oligosaccharide lipid A (MNXM47647)
Not balanced or not checked.
Compounds:
- Periplasmic lipopolysaccharide group O:35 with a short O antigen polysaccharide (MNXM1092112; biggM:LPS35_ST)
- undecaprenyl diphosphate (MNXM1364680; chebi:53042), C55H92O7P2, charge 0, SMILES CC(C)=CCCC(C)=CCCC(C)=CCCC(C)=CCCC(C)=CCCC(C)=CCCC(C)=CCCC(C)=CCCC(C)=CCCC(C)=CCCC(C)=CCOP(=O)(O)OP(=O)(O)O
- Periplasmic O antigen group O:35 polysaccharide with a short chain length (15 repeat units) (MNXM1092320; biggM:OA35_ST)
- Core oligosaccharide lipid A (MNXM47647; biggM:colipa), C176H307N2O100P4, charge -7, SMILES CCCCCCCCCCCCCC(=O)OC(CCCCCCCCCCC)CC(=O)OC1C(NC(=O)CC(CCCCCCCCCCC)OC(=O)CCCCCCCCCCC)C(OCC2OC(OP(=O)([O-])O)C(NC(=O)CC(O)CCCCCCCCCCC)C(OC(=O)CC(O)CCCCCCCCCCC)C2O)OC(COC2(C(=O)[O-])CC(OC3(C(=O)[O-])CC(OC4(C(=O)[O-])CC(O)C(O)C(C(O)CO)O4)C(OC4OC(C)C(O)C(O)C4O)C(C(O)CO)O3)C(OC3OC(C(O)CO)C(OP(=O)([O-])O)C(OC4OC(C(O)COC5OC(C(O)CO)C(O)C(O)C5O)C(OP(=O)([O-])O)C(OC5OC(COC6OC(CO)C(O)C(O)C6O)C(O)C(OC6OC(CO)C(O)C(O)C6OC6OC(COC7OC(C(O)CO)C(O)C(O)C7O)C(O)C(O)C6O)C5O)C4O)C3O)C(C(O)CO)O2)C1OP(=O)([O-])O

The same reaction in each source database:
- BiGG OA35LST (Short O-antigen polysaccharide consisting of 15 repeat units group O:35 to lipopolysaccharide ligase): H+ + Undecaprenyl diphosphate + Periplasmic lipopolysaccharide group O:35 with a short O antigen polysaccharide = Core oligosaccharide lipid A + Periplasmic O antigen group O:35 polysaccharide with a short chain length (15 repeat units)
